Myosin heavy-chain phosphate (cpd12411) in ModelSEED biochemistry

formula C5H7N2O6PR2, charge -2, mass 225.0; SMILES *NC(=O)[C@@H](NC(*)=O)[C@@H](C)OP(=O)([O-])[O-]

Synonyms: MYOSIN-HEAVY-CHAIN-PHOSPHATE

KEGG C03874

Formed in:
- ATP + Myosin heavy chain <=> ADP + H+ + Myosin heavy-chain phosphate (rxn06560, EC 2.7.11.7)
- ATP + Myosin-heavy-chains <=> ADP + Myosin heavy-chain phosphate + Myosin-heavy-chain-phosphates (rxn27528, EC 2.7.11.7)